RHEA:60960: 18-hydroxy-(9Z)-octadecenoate + UDP-alpha-D-glucose = (9Z)-18-hydroxyoctadec-9-enoate 18-O-beta-D-glucoside + UDP + H(+)

Left side:
- 18-hydroxy-(9Z)-octadecenoate [18-hydroxyoleate]: CHEBI:78424; formula C18H33O3, charge -1; SMILES O=C([O-])CCCCCCC/C=C\CCCCCCCCO
- UDP-alpha-D-glucose [UDP-α-D-glucose(2−)]: CHEBI:58885; formula C15H22N2O17P2, charge -2; SMILES O=c1ccn([C@@H]2O[C@H](COP(=O)([O-])OP(=O)([O-])O[C@H]3O[C@H](CO)[C@@H](O)[C@H](O)[C@H]3O)[C@@H](O)[C@H]2O)c(=O)[nH]1
Right side:
- (9Z)-18-hydroxyoctadec-9-enoate 18-O-beta-D-glucoside [(9Z)-18-hydroxyoctadec-9-enoate 18-O-β-D-glucoside]: CHEBI:144061; formula C24H43O8, charge -1; SMILES O=C([O-])CCCCCCC/C=C\CCCCCCCCO[C@@H]1O[C@H](CO)[C@@H](O)[C@H](O)[C@H]1O
- UDP [UDP(3−)]: CHEBI:58223; formula C9H11N2O12P2, charge -3; SMILES O=c1ccn([C@@H]2O[C@H](COP(=O)([O-])OP(=O)([O-])[O-])[C@@H](O)[C@H]2O)c(=O)[nH]1
- H(+) [hydron]: CHEBI:15378; formula H, charge 1; SMILES [H+]
Reaction SMILES (left to right): O=C([O-])CCCCCCC/C=C\CCCCCCCCO.O=C1C=CN([C@@H]2O[C@H](COP(=O)([O-])OP(=O)([O-])O[C@H]3O[C@H](CO)[C@@H](O)[C@H](O)[C@H]3O)[C@@H](O)[C@H]2O)C(=O)N1>>O=C([O-])CCCCCCC/C=C\CCCCCCCCO[C@@H]1O[C@H](CO)[C@@H](O)[C@H](O)[C@H]1O.O=C1C=CN([C@@H]2O[C@H](COP(=O)([O-])OP(=O)([O-])[O-])[C@@H](O)[C@H]2O)C(=O)N1.[H+]
Status: approved, chemically balanced.

Enzymes curated in Swiss-Prot (1 proteins, 1 organisms):
- Starmerella bombicola (Yeast) (Candida bombicola): ugtA1, UDP-glucosyltransferase A1 (E7CQW6; experimental; PMID:24242247)

Literature: PMID:24242247, PMID:27317616
